Compound: 3-Amino-5-hydroxybenzoate
KEGG compound C12107
Also called: AHBA; 3-Amino-5-hydroxybenzoic acid; 3-Ahba

Properties:
  Formula: C7H7NO3
  Exact mass: 153.0426
  Mol weight: 153.14

Reactions:
  5-Amino-5-deoxy-3-dehydroshikimate <=> 3-Amino-5-hydroxybenzoate + H2O (R06595, EC 4.2.1.144)
  ATP + 3-Amino-5-hydroxybenzoate + Acyl-carrier protein <=> 3-Amino-5-hydroxybenzoyl-[acyl-carrier protein] + AMP + Diphosphate (R12789, EC 6.2.1.74)

Pathways:
  Biosynthesis of ansamycins (map01051)
  Biosynthesis of secondary metabolites (map01110)

Cross-references:
  CAS: 76045-71-1
  PubChem: 14254
  ChEBI: 29507
  NIKKAJI: J35.813D
